Molybdopterin biosynthesis in Mus musculus (Mouse)

Class: Cofactor biosynthesis

Member: Gephyrin, gene Gphn, UniProt Q8BUV3, EC 2.7.7.75, 2.10.1.1
  molybdopterin + ATP + H(+) => adenylyl-molybdopterin + diphosphate [RHEA:31331]
  adenylyl-molybdopterin + molybdate => Mo-molybdopterin + AMP + H(+) [RHEA:35047]
  Cofactors: Mg(2+)
  Regulation: Inhibited by copper and tungsten.
  Location: Postsynaptic cell membrane; Lipid-anchor; Cytoplasmic side. Cell membrane; Lipid-anchor; Cytoplasmic side. Cytoplasm, cytosol. Cytoplasm, cytoskeleton. Cell projection, dendrite. Postsynaptic density
  Function: Microtubule-associated protein involved in membrane protein-cytoskeleton interactions. It is thought to anchor the inhibitory glycine receptor (GLYR) to subsynaptic microtubules (By similarity). Acts as a major instructive molecule at inhibitory synapses, where it also clusters GABA type A receptors (PubMed:25025157).
  Function: Also has a catalytic activity and catalyzes two steps in the biosynthesis of the molybdenum cofactor. In the first step, molybdopterin is adenylated. Subsequently, molybdate is inserted into adenylated molybdopterin and AMP is released.
  Evidence for the pathway: by similarity
Member: Molybdenum cofactor sulfurase, gene Mocos, UniProt Q14CH1, EC 2.8.1.9
  Mo-molybdopterin + L-cysteine + AH2 = thio-Mo-molybdopterin + L-alanine + A + H2O [RHEA:42636]
  Cofactors: pyridoxal 5'-phosphate
  Evidence for the pathway: by similarity
Member: Molybdenum cofactor biosynthesis protein 1, gene Mocs1, UniProt Q5RKZ7, EC 4.1.99.22, 4.6.1.17
  GTP + AH2 + S-adenosyl-L-methionine = (8S)-3',8-cyclo-7,8-dihydroguanosine 5'-triphosphate + 5'-deoxyadenosine + L-methionine + A + H(+) [RHEA:49576]
  (8S)-3',8-cyclo-7,8-dihydroguanosine 5'-triphosphate = cyclic pyranopterin phosphate + diphosphate [RHEA:49580]
  Cofactors: [4Fe-4S] cluster
  Location: Cytoplasm, cytosol. [Isoform Mocs1a]: Mitochondrion matrix. [Isoform Mocs1b]: Mitochondrion matrix
Member: Molybdopterin synthase sulfur carrier subunit, gene Mocs2, UniProt Q9Z224
  Location: Cytoplasm, cytosol. Nucleus
  Function: Acts as a sulfur carrier required for molybdopterin biosynthesis. Component of the molybdopterin synthase complex that catalyzes the conversion of precursor Z into molybdopterin by mediating the incorporation of 2 sulfur atoms into precursor Z to generate a dithiolene group. In the complex, serves as sulfur donor by being thiocarboxylated (-COSH) at its C-terminus by MOCS3. After interaction with MOCS2B, the sulfur is then transferred to precursor Z to form molybdopterin.
  Evidence for the pathway: by sequence model
Member: Molybdopterin synthase catalytic subunit, gene Mocs2, UniProt Q9Z223, EC 2.8.1.12
  2 [molybdopterin-synthase sulfur-carrier protein]-C-terminal-Gly-aminoethanethioate + cyclic pyranopterin phosphate + H2O => molybdopterin + 2 [molybdopterin-synthase sulfur-carrier protein]-C-terminal Gly-Gly + 2 H(+) [RHEA:26333]
  Location: Cytoplasm, cytosol. Nucleus
  Evidence for the pathway: by sequence model
Member: Adenylyltransferase and sulfurtransferase MOCS3, gene Mocs3, UniProt A2BDX3, EC 2.7.7.80, 2.8.1.11
  [molybdopterin-synthase sulfur-carrier protein]-C-terminal Gly-Gly + ATP + H(+) = [molybdopterin-synthase sulfur-carrier protein]-C-terminal Gly-Gly-AMP + diphosphate [RHEA:43616]
  [molybdopterin-synthase sulfur-carrier protein]-C-terminal Gly-Gly-AMP + S-sulfanyl-L-cysteinyl-[cysteine desulfurase] + AH2 = [molybdopterin-synthase sulfur-carrier protein]-C-terminal-Gly-aminoethanethioate + L-cysteinyl-[cysteine desulfurase] + A + AMP + 2 H(+) [RHEA:48612]
  Cofactors: Zn(2+)
  Location: Cytoplasm, cytosol
  Evidence for the pathway: by sequence model
